Organism: Saccharomyces cerevisiae S288C
Assembly: Heterononamer

Components:
MPS3 (Spindle pole body assembly component MPS3, UniProt P47069), 3 copies
MPS2 (Monopolar spindle protein 2, UniProt P53159), 3 copies
CSM4 (Chromosome segregation in meiosis protein 4, UniProt Q08955), 3 copies

Evidence: physical interaction evidence used in manual assertion (ECO:0000353); intact:EBI-1796514
References: PMID 22632968, PMID 34779871, PMID 32967926

Complex: t-LINC complex, CSM4-MPS2-MPS3 variant
Complex Portal accession: CPX-26743
Also called: Linker of Nucleoskeleton and Cytoskeleton complex; Meiotic LINC-like complex; t-LINC complex; CSM4-NEP98 complex; Telomere-associated LINC complex

Forms immediately below the outer nuclear membrane and traverses the nuclear envelope to mechanically couple cytoskeletal and nuclear components across the nuclear envelope, allowing the transmission of force. Believed to form at the onset of meiosis, the linker of nucleoskeleton and cytoskeleton (LINC) complex forms bridges across the perinuclear space through interactions between the KASH-like, outer nuclear membrane protein CSM2 and the SUN domain-containing protein MPS3 at the inner nuclear membrane. The t-LINC complex mediates telomere bouquet formation and regulates meiotic recombination and engages in telomere movements during meiosis.

Properties: The C-terminus of MPS2 binds to the MPS3 SUN domain to form a membrane-associated structure known as the half-bridge. MPS2 bridges CSM4 and MPS3.

Gene Ontology: meiotic nuclear membrane microtubule tethering complex (GO:0034993); nuclear lumen (GO:0031981); meiotic telomere clustering (GO:0045141); cytoskeleton-nuclear membrane anchor activity (GO:0140444)